Thiamine diphosphate biosynthesis in Pectobacterium carotovorum subsp. carotovorum (strain PC1)

Class: Cofactor biosynthesis

Member: Thiazole synthase, gene thiG (PC1_0212), UniProt C6DHS2, EC 2.8.1.10
  [ThiS sulfur-carrier protein]-C-terminal-Gly-aminoethanethioate + 2-iminoacetate + 1-deoxy-D-xylulose 5-phosphate = [ThiS sulfur-carrier protein]-C-terminal Gly-Gly + 2-[(2R,5Z)-2-carboxy-4-methylthiazol-5(2H)-ylidene]ethyl phosphate + 2 H2O + H(+) [RHEA:26297]
  Location: Cytoplasm
  Function: Catalyzes the rearrangement of 1-deoxy-D-xylulose 5-phosphate (DXP) to produce the thiazole phosphate moiety of thiamine. Sulfur is provided by the thiocarboxylate moiety of the carrier protein ThiS. In vitro, sulfur can be provided by H(2)S.
  Evidence for the pathway: by sequence model
Member: tRNA sulfurtransferase, gene thiI (PC1_1033), UniProt C6DB40, EC 2.8.1.4
  [ThiI sulfur-carrier protein]-S-sulfanyl-L-cysteine + a uridine in tRNA + 2 reduced [2Fe-2S]-[ferredoxin] + ATP + H(+) = [ThiI sulfur-carrier protein]-L-cysteine + a 4-thiouridine in tRNA + 2 oxidized [2Fe-2S]-[ferredoxin] + AMP + diphosphate [RHEA:24176]
  [ThiS sulfur-carrier protein]-C-terminal Gly-Gly-AMP + S-sulfanyl-L-cysteinyl-[cysteine desulfurase] + AH2 = [ThiS sulfur-carrier protein]-C-terminal-Gly-aminoethanethioate + L-cysteinyl-[cysteine desulfurase] + A + AMP + 2 H(+) [RHEA:43340]
  Location: Cytoplasm
  Function: Catalyzes the ATP-dependent transfer of a sulfur to tRNA to produce 4-thiouridine in position 8 of tRNAs, which functions as a near-UV photosensor. Also catalyzes the transfer of sulfur to the sulfur carrier protein ThiS, forming ThiS-thiocarboxylate. This is a step in the synthesis of thiazole, in the thiamine biosynthesis pathway. The sulfur is donated as persulfide by IscS.
  Evidence for the pathway: by sequence model

Sub-pathway: 4-methyl-5-(2-phosphoethyl)-thiazole from 5-(2-hydroxyethyl)-4-methylthiazole
Step 1 of 1: Hydroxyethylthiazole kinase, gene thiM (PC1_2980), UniProt C6DBE0, EC 2.7.1.50
  5-(2-hydroxyethyl)-4-methylthiazole + ATP = 4-methyl-5-(2-phosphooxyethyl)-thiazole + ADP + H(+) [RHEA:24212]
  Cofactors: Mg(2+)
  Evidence for the pathway: by sequence model
